hsa-miR-5682
Homo sapiens, miRTarBase

Content: experimentally tested microRNA to target interactions; genes are those of the organism named

Weak evidence from HITS-CLIP, PMID 19536157 (1):
- GARIN1A (golgi associated RAB2 interactor 1A)

Weak evidence from HITS-CLIP, PMID 21572407 (1):
- OTUD4 (OTU deubiquitinase 4)

Weak evidence from HITS-CLIP, PMID 23313552 (7):
CDK6, CNBP, PRY, PRY2, TRIM72, ZFPM1, ZNF850

Weak evidence from HITS-CLIP, PMID 23824327 (10):
CTTNBP2NL, ALDOA, MRM3, YY2, EEA1, SMARCC2, ENTPD1, EPHX2, ZNF286A, CEP63

Weak evidence from HITS-CLIP, PMID 28735896 (1):
SAMTOR

Weak evidence from PAR-CLIP, PMID 20371350 (4):
CPSF6, SPRTN, YY1, CBX6

Weak evidence from PAR-CLIP, PMID 21572407 (7):
- WWTR1 (WW domain containing transcription regulator 1)
- NKIRAS2 (NFKB inhibitor interacting Ras like 2)
- PLAG1 (PLAG1 zinc finger)
- PTP4A1 (protein tyrosine phosphatase 4A1)
- ISG20L2 (interferon stimulated exonuclease gene 20 like 2)
- SH3GLB1 (SH3 domain containing GRB2 like, endophilin B1)
- FEM1B (fem-1 homolog B)

Weak evidence from PAR-CLIP, PMID 22012620 (2):
CASP8 GOLGA7

Weak evidence from PAR-CLIP, PMID 22100165 (1):
- BTC (betacellulin)

Weak evidence from PAR-CLIP, PMID 22291592 (3):
GLDN PPY SLC7A5P2

Weak evidence from PAR-CLIP, PMID 23446348 (4):
- MDM2 (MDM2 proto-oncogene)
- DYNLT1 (dynein light chain Tctex-type 1)
- H3C4 (H3 clustered histone 4)
- DEPDC1 (DEP domain containing 1)

Weak evidence from PAR-CLIP, PMID 23592263 (18):
- BTG2 (BTG anti-proliferation factor 2)
- CALM3 (calmodulin 3)
- CCNT2 (cyclin T2)
- COL4A1 (collagen type IV alpha 1 chain)
- COMMD2 (COMM domain containing 2)
- CSRNP2 (cysteine and serine rich nuclear protein 2)
- CTC1 (CST telomere replication complex component 1)
- FRK (fyn related Src family tyrosine kinase)
- G2E3 (G2/M-phase specific E3 ubiquitin protein ligase)
- HDGF (heparin binding growth factor)
- NASP (nuclear autoantigenic sperm protein)
- NEDD9 (neural precursor cell expressed, developmentally down-regulated 9)
- NUFIP2 (nuclear FMR1 interacting protein 2)
- P3H1 (prolyl 3-hydroxylase 1)
- RAET1L (retinoic acid early transcript 1L)
- SGK1 (serum/glucocorticoid regulated kinase 1)
- ULBP2 (UL16 binding protein 2)
- VEGFA (vascular endothelial growth factor A)

Weak evidence from PAR-CLIP, PMID 24398324 (1):
MCL1

Weak evidence from PAR-CLIP, PMID 26701625 (2):
- NLRP9 (NLR family pyrin domain containing 9)
- CD276 (CD276 molecule)

Weak evidence from PAR-CLIP, PMID 27292025 (2):
- SLC30A10 (solute carrier family 30 member 10)
- UBE2Q1 (ubiquitin conjugating enzyme E2 Q1)
